PHOSPHO-ARCA (cpd29483) in ModelSEED biochemistry

Formed in:
- ARCA-MONOMER + PHOSPHO-ARCB717 <=> ARCB-MONOMER + PHOSPHO-ARCA (rxn27705)
- ARCA-MONOMER + PHOSPHO-ARCB-HIS <=> ARCB-MONOMER + PHOSPHO-ARCA (rxn27711)